Cg1053 regulon
Corynebacterium urealyticum DSM 7109, RegPrecise 3

Biological process: Multidrug resistance
Regulator family: TetR
Regulator locus tag: cur_1490
Regulog: Cg1053 - Corynebacteriaceae
Regulator type: Transcription factor
Regulation mode: activator
Size: 2 genes in 1 operons
Method: comparative genomics reconstruction; positions are relative to the first gene's start codon

Regulated operons:
- cg1054-cg1053. Site: TTGCATAGTCTCTGCAA at -18 (score 5.3). Genes: cg1054 (cur_1489): Predicted drug exporter; cg1053 (cur_1490): Predicted drug resistance transcriptional regulator, TetR family.
